Source: MetaCyc pathway diagram

Processes:
1. UDP-α-D-glucose + isoliquiritigenin => isoliquiritigenin 4'-glucoside + H+ + UDP
   catalysed by: 6'-deoxychalcone 4'-glucosyltransferase (inhibited by N-ethylmaleimide, Zn2+, p-hydroxymercuribenzoate, Cu2+)
2. 2 hydrogen peroxide + isoliquiritigenin 4'-glucoside => 2 H2O + 2-[hydroperoxy-(4-glucosyl-hydroxyphenyl)methyl]-6-hydroxy-1-benzofuran-3-one
   catalysed by: aurone synthase; quinol vinyl ether peroxidase
3. 2-[hydroperoxy-(4-glucosyl-hydroxyphenyl)methyl]-6-hydroxy-1-benzofuran-3-one + A(H2) => H2O + 2-(6-oxo-1-oxaspiro[2.5]octa-4-glucosyl)-6-hydroxy-1-benzofuran-3-one + A
   catalysed by: quinol vinyl ether peroxidase
4. O2 + 2-(6-oxo-1-oxaspiro[2.5]octa-4-glucosyl)-6-hydroxy-1-benzofuran-3-one => 6-hydroxy-2-(4-glucosyl-phenoxymethylene)-benzofuran-3-one + hydrogen peroxide
5. A(H2) + 2-[hydroperoxy-(4-glucosyl-hydroxyphenyl)methyl]-6-hydroxy-1-benzofuran-3-one => A + 6-hydroxy-2-[(4-glucosyl-hydroxyphenyl)methyl]-1-benzofuran-3-one + H2O
   catalysed by: aurone synthase
6. 6-hydroxy-2-[(4-glucosyl-hydroxyphenyl)methyl]-1-benzofuran-3-one => H2O + hispidol-4'-O-β-D-glucoside
7. 2 hydrogen peroxide + isoliquiritigenin => 2-[hydroperoxy(4-hydroxyphenyl)methyl]-6-hydroxy-1-benzofuran-3-one + 2 H2O
   catalysed by: aurone synthase; quinol vinyl ether peroxidase
8. 2-[hydroperoxy(4-hydroxyphenyl)methyl]-6-hydroxy-1-benzofuran-3-one => H2O + 6-hydroxy-2-(6-oxo-1-oxaspiro[2.5]octa-4,7-dien-2-yl)-1-benzofuran-3-one
   catalysed by: quinol vinyl ether peroxidase
9. 6-hydroxy-2-(6-oxo-1-oxaspiro[2.5]octa-4,7-dien-2-yl)-1-benzofuran-3-one => 6-hydroxy-2-(4-hydroxy-phenoxymethylene)-benzofuran-3-one
10. 2-[hydroperoxy(4-hydroxyphenyl)methyl]-6-hydroxy-1-benzofuran-3-one + A(H2) => 6-hydroxy-2-[hydroxy-(4-hydroxyphenyl)methyl]-1-benzofuran-3-one + A + H2O
   catalysed by: aurone synthase
11. 6-hydroxy-2-[hydroxy-(4-hydroxyphenyl)methyl]-1-benzofuran-3-one => hispidol + H2O

This is the pathway hispidol and hispidol 4'-O-β-D-glucoside biosynthesis

Identifier: PWY-6401
